Regulated entity: BMPR1A/1B/2
Type: complex
Organism: Homo sapiens
Identifier: SIGNOR-C29
Members: BMPR1B, BMPR1A, BMPR2

Curated causal relations that act on it:
1. NOTCH (protein family: NOTCH1, NOTCH2, NOTCH4, NOTCH3) up-regulates BMPR1A/1B/2 (complex) (indirect).
  Evidence (PMID 22298955; Homo sapiens): Similar synergy is found in notch and bmp crosstalk: activating notch signaling enhanced bmp-induced alp activity and formation of calcified nodules in vitro.
2. NOTCH1 (Neurogenic locus notch homolog protein 1) up-regulates BMPR1A/1B/2 (complex) (indirect).
  Evidence (PMID 22298955; Homo sapiens): Similar synergy is found in notch and bmp crosstalk: activating notch signaling enhanced bmp-induced alp activity and formation of calcified nodules in vitro.
3. BMP15 (Bone morphogenetic protein 15) up-regulates BMPR1A/1B/2 (complex) by binding.
  Evidence (PMID 16446785; Homo sapiens, ovary): Here we have performed a detailed in situ hybridization analysis of the spatial and temporal expression patterns of the bmp ligands (bmp-2, -3, -3b, -4, -6, -7, -15), receptors (bmpr-ia, -ib, -ii), and bmp antagonist, follistatin, in rat ovaries over the normal estrous cycle.
4. BMP2 (Bone morphogenetic protein 2) up-regulates BMPR1A/1B/2 (complex) by binding.
  Evidence (PMID 7791754; Homo sapiens): Bmpr-ii is a transmembrane serine/threonine kinase that binds bmp-2 and bmp-7 in association with multiple type i receptors, including bmpr-ia/brk1, bmpr-ib, and actr-i, which is also an activin type i receptor.
  Evidence (PMID 11714695; Mus musculus, MC3T3-E1 cell): For this, bmp-2 binds first to the high affinity receptor bri and then recruits brii into the signaling complex.
5. BMP4 (Bone morphogenetic protein 4) up-regulates BMPR1A/1B/2 (complex) by binding.
  Evidence (PMID 7673243; Homo sapiens, skin): We have isolated a cdna encoding a novel transmembrane serine/threonine kinase from human skin fibroblasts which we demonstrate here to be a type ii receptor that binds bmp-4. This receptor (brk-3) is distantly related to other known type ii receptors and is distinguished from them by an extremely long carboxyl-terminal sequence following the intracellular kinase domain.
6. BMP4 (Bone morphogenetic protein 4) up-regulates the activity of BMPR1A/1B/2 (complex) by binding.
  Evidence (PMID 11282024; Mus musculus, C2C12 cell): Bmp-4 and gdf-5 are known to bind to activin
  Evidence (PMID 8006002; Homo sapiens): BMP-4 bound to ALK-3 and ALK-6 efficiently
7. BMP7 (Bone morphogenetic protein 7) up-regulates BMPR1A/1B/2 (complex) by binding.
  Evidence (PMID 7644468; Homo sapiens): In transfected cos-1 cells, osteogenic protein (op)-1/bmp-7, and less efficiently bmp-4, bound to bmpr-ii. Bmpr-ii bound ligands only weakly alone, but the binding was facilitated by the presence of previously identified type i receptors for bmps. Binding of op-1/bmp-7 to bmpr-ii was also observed in nontransfected cell lines. Moreover, a transcriptional activation signal was transduced by bmpr-ii in the presence of type i receptors after stimulation by op-1/bmp-7.
8. BMP7 (Bone morphogenetic protein 7) up-regulates the activity of BMPR1A/1B/2 (complex) by binding.
  Evidence (PMID 7791754; Homo sapiens): BMPR-II is a transmembrane serine/threonine kinase that binds BMP-2 and BMP-7 in association with multiple type I receptors, including BMPR-IA/Brk1, BMPR-IB, and ActR-I, which is also an activin type I receptor.
9. GDF6 (Growth/differentiation factor 6) up-regulates BMPR1A/1B/2 (complex) by binding.
  Evidence (PMID 16049014; Homo sapiens): We found that transfection of small hairpin rna for bmprii and actriia in mc3t3 cells suppressed the signaling of gdf6, gdf7, and bmp10. Thus, the present approach provides a genomic paradigm for matching paralogous polypeptide ligands with a limited number of evolutionarily related receptors capable of activating specific downstream smad proteins.
10. BMPR1A/1B/2 (complex: BMPR1B, BMPR1A, BMPR2) up-regulates BMPR1A/1B/2 (complex) by phosphorylation.
  Evidence (PMID 18756288; Homo sapiens): Bmp ligands bind to the bmp receptors bmpr1 and bmpr2, and bmpr2 then phosphorylates and activates bmpr1.
11. NOG (Noggin) down-regulates BMPR1A/1B/2 (complex) by binding.
  Evidence (PMID 22298955; Homo sapiens; Create trimers (2 typeII and 1 typeI) with serine/threonine kinase function): Noggin binds the domain that is re-quired for bmp-7 to interact with bmp type i and type ii receptors.Noggin Inhibits bmpby blocking the molecular interfaces of the binding epitopes for both type i and type ii receptors
  Evidence (PMID 12478285; Homo sapiens, brain; Create trimers (2 typeII and 1 typeI) with serine/threonine kinase function): Noggin binds the domain that is re-quired for bmp-7 to interact with bmp type i and type ii receptors.Noggin Inhibits bmpby blocking the molecular interfaces of the binding epitopes for both type i and type ii receptors
12. BMPR1A (Bone morphogenetic protein receptor type-1A) is a component of BMPR1A/1B/2 (complex).
  Evidence (PMID 7791754; Homo sapiens): Using several complementary approaches, we investigated the formation of homomeric and heteromeric complexes between the two known bmp type i receptors (br-ia and br-ib) and the bmp type ii receptor (br-ii).
13. BMPR1B (Bone morphogenetic protein receptor type-1B) is a component of BMPR1A/1B/2 (complex).
  Evidence (PMID 7791754; Homo sapiens): Using several complementary approaches, we investigated the formation of homomeric and heteromeric complexes between the two known bmp type i receptors (br-ia and br-ib) and the bmp type ii receptor (br-ii).
14. BMPR2 (Bone morphogenetic protein receptor type-2) is a component of BMPR1A/1B/2 (complex).
  Evidence (PMID 7791754; Homo sapiens): Using several complementary approaches, we investigated the formation of homomeric and heteromeric complexes between the two known bmp type i receptors (br-ia and br-ib) and the bmp type ii receptor (br-ii).